MYC target genes in the polyamine pathway
Cancer Chemoprevention Locks onto a New Polyamine Metabolic Target. Eugene W. Gerner. Cancer Prev Res (Phila). ;3(2):125-127. PMC3574814, F1

MYC target genes in the polyamine pathway. Polyamines derive from the amino acid arginine through ornithine. Putrescine is the decarboxylation product of ornithine. S-Adenosylmethionine (SAM) is decarboxylated by adenosylmethionine decarboxylase (AMD1). Decarboxylated SAM (dcSAM) is the propyl amine donor for the formation of spermidine by SRM. Spermidine is the substrate for the posttranslational modification, which converts a lysine residue to the novel amino acid hypusine in the eukaryotic translation initiation factor 5A (eIF5A) protein. Two unique chromosomal loci encode related forms of eIF5A (eIF5A1 and eIF5A2). MYC target genes in the polyamine pathway include ODC, AMD1, SRM, and eIF5A2. These genes may mediate MYC-dependent oncogenesis.

Text mining of the figure suggests these Homo sapiens genes: MYC, AMD1, EIF5A2, SRM
